Galactose metabolism in Bifidobacterium longum subsp. longum (strain ATCC 15707 / DSM 20219 / JCM 1217 / NCTC 11818 / E194b)

Class: Carbohydrate metabolism

Member: Galactose-1-phosphate uridylyltransferase, gene galT (BLLJ_1621), UniProt E8MF11, EC 2.7.7.12
  alpha-D-galactose 1-phosphate + UDP-alpha-D-glucose = alpha-D-glucose 1-phosphate + UDP-alpha-D-galactose [RHEA:13989] PMID:17720833
  Location: Cytoplasm
  Function: Transfers the UMP unit from UDP-glucose (UDP-Glc) to Gal1P. Can also transfer the UMP unit to GlcNAc1P and GalNAc1P. Involved in the general galactose metabolism, and also involved in the lacto-N-biose I/galacto-N-biose (LNB/GNB) degradation pathway, which is important for host intestinal colonization by bifidobacteria.
  Evidence for the pathway: experimental (PMID:17720833)
Member: UDP-glucose 4-epimerase, gene lnpD (BLLJ_1620), UniProt E8MF10, EC 5.1.3.2
  UDP-alpha-D-glucose = UDP-alpha-D-galactose [RHEA:22168] PMID:17720833
  Cofactors: NAD(+)
  Evidence for the pathway: experimental (PMID:17720833)
